Reaction: a cis,cis-delta13,31-C50:2-[acp] (MNXM11023) + H(+) (MNXM1) + a malonyl-[acp] (MNXM731939) = a cis,cis-delta15,33-3-oxo-C52:2-[acp] (MNXM11028) + CO2 (MNXM13) + a soluble [acyl-carrier protein] (MNXM740695)
Mass and charge balanced.
Compounds:
- a cis,cis-delta13,31-C50:2-[acp] (MNXM11023; metacycM:cis-cis-D13-31-C50-2-ACPs), C64H119N3O9PS*2, charge -1, SMILES [*]N[C@@H](COP(=O)([O-])OCC(C)(C)[C@@H](O)C(=O)NCCC(=O)NCCSC(=O)CCCCCCCCCCC/C=C\CCCCCCCCCCCCCCCC/C=C\CCCCCCCCCCCCCCCCCC)C([*])=O
- H(+) (MNXM1; mnx:PROTON), H, charge 1, SMILES [H+]
- a malonyl-[acp] (MNXM731939; metacycM:MALONYL-ACP), C17H26N3O11PS*2, charge -2, SMILES [*]N[C@@H](COP(=O)([O-])OCC(C)(C)[C@@H](O)C(=O)NCCC(=O)NCCSC(=O)CC(=O)[O-])C([*])=O
- a cis,cis-delta15,33-3-oxo-C52:2-[acp] (MNXM11028; metacycM:cis-cis-D15-33-3-oxo-C52-2-ACPs), C66H121N3O10PS*2, charge -1, SMILES [*]N[C@@H](COP(=O)([O-])OCC(C)(C)[C@@H](O)C(=O)NCCC(=O)NCCSC(=O)CC(=O)CCCCCCCCCCC/C=C\CCCCCCCCCCCCCCCC/C=C\CCCCCCCCCCCCCCCCCC)C([*])=O
- CO2 (MNXM13; chebi:16526), CO2, charge 0, SMILES O=C=O
- a soluble [acyl-carrier protein] (MNXM740695; metacycM:ACP), C14H25N3O8PS*2, charge -1, SMILES [*]N[C@@H](COP(=O)([O-])OCC(C)(C)[C@@H](O)C(=O)NCCC(=O)NCCS)C([*])=O

The same reaction in each source database:
- MetaCyc: a cis,cis-delta13,31-C50:2-[acp] + a malonyl-[acp] + H+ => a cis,cis-delta15,33-3-oxo-C52:2-[acp] + a soluble [acyl-carrier protein] + CO2

Names: cis,cis-delta15,33-3-oxo-C52:2-[acyl-carrier protein] synthase; meromycolic acid 3-oxoacyl-(acyl carrier protein) synthase II
EC numbers: 2.3.1.294 (meromycolic acid 3-oxoacyl-(acyl carrier protein) synthase II)
Source identifiers: MetaCyc RXN1G-1212
MetaNetX MNXR123468
